Reaction class: C1a-C2a:*-*:C1d-C2c; C1d-C2c:O1a-*:C1a+C1a+C1y-C1a+C2a+C1y; C8x-C8y:*-C1x:C8x+C8x-C8x+C8y; C8x-C8y:*-C2y:C8x+C8x-C8x+C8y
KEGG reaction class RC03246 (atom-type changes at the reaction centre, the different atoms and the matched atoms)

Substrate-product pairs:
beta-Paxitriol / Janthitrem C

Reactions:
beta-Paxitriol <=> Janthitrem C (R10569)
